Quantitative proteomic analysis of thylakoid from two microalgae (Haematococcus pluvialis and Dunaliella salina) reveals two different high light-responsive strategies
Quantitative proteomic analysis of thylakoid from two microalgae (Haematococcus pluvialis and Dunaliella salina) reveals two different high light-responsive strategies. Wenhui Gu, et al. Sci Rep. 2014;4:6661. PMC4205843, F12

The light-blue pathway in the background indicates the carbon flow direction under HL stress.
